Odf1 (MGI:MGI:97424)
GO-CAM causal activity model. Organism: Mus musculus.

Other statements:
- Odf1 (located in outer dense fiber) [direct assay: PMID 12079992]